# Hypothalamus
Organism: Homo sapiens
Source: UniProt tissue, tissue

Members (58):
ADAM23, ADM2, AGRP, APLN, ATN1, ATXN2, C5AR2, CACNA1A, CALY, CARTPT, DCDC2, DDX25, DRD4, FAM50A, FNDC4, FTO, GDNF, GHSR, GPR20, GPR21, GPR39, GPR50, GPR63, GRM3, GRM4, HRH3, KCNB1, KCNK2, KISS1R, LEPR, LPAR4, MCHR1, MCHR2, NPB, NPY2R, NPY5R, NRCAM, OPRD1, OXGR1, PAQR6, PAQR8, PAQR9, PEAR1, PRLH, QRFPR, RGS9, RPGRIP1L, SCGN, SHC2, STH
SYT17, TAAR1, TAAR2, TAAR5, TBL1XR1, TRH, TTLL7, UGP2